3-phosphoinositide degradation

Organism: Homo sapiens
Source: HumanCyc (Pathway Commons 12) PWY-6368

Steps in order:

Step 1. 1-phosphatidyl-1D-myo-inositol 3,4,5-trisphosphate + H2O → a 1-phosphatidyl-1D-myo-inositol 3,4-bisphosphate + phosphate
Reaction: H2O + 1-phosphatidyl-1D-myo-inositol 3,4,5-trisphosphate → phosphate + a 1-phosphatidyl-1D-myo-inositol 3,4-bisphosphate
Compartment: cytosol
Catalysed by: synaptojanin 1 (SYNJ1) | type IV inositol polyphosphate 5-phosphatase (PMPCA) | inositol polyphosphate 5-phosphatase OCRL1 | 5PTASE (INPP5B) | phosphatidylinositide phosphatase SAC2 (INPP5F); activated by Mg2+ | synaptojanin 2 (SYNJ2) | HP51CN (INPP5D) | SKIP (INPP5K) | HP51CN (INPP5D); inhibited by 2,3-diphosphoglycerate; inhibited by p-hydroxymercuribenzoate | SHIP2 (INPPL1) (EC 3.1.3.86)
Where:
  a 1-phosphatidyl-1D-myo-inositol 3,4-bisphosphate = 1-phosphatidyl-1D-myo-inositol 3,4-bisphosphate
  p-hydroxymercuribenzoate = p-hydroxymercuribenzoic acid
Evidence (PubMed): 8552192, 10764818, 7761412, 1718960, 11274189, 9388224, 10753883, 8769125, 9824312
Followed by: step 5, step 8, step 2

Step 2. 1-phosphatidyl-1D-myo-inositol 3,4,5-trisphosphate + H2O → a 1-phosphatidyl-1D-myo-inositol 4,5-bisphosphate + phosphate
Reaction: H2O + 1-phosphatidyl-1D-myo-inositol 3,4,5-trisphosphate → phosphate + a 1-phosphatidyl-1D-myo-inositol 4,5-bisphosphate
Compartment: cytosol
Catalysed by: Phosphatidylinositol-3,4,5-trisphosphate 3-phosphatase TPTE2 | PTEN (EC 3.1.3.67)
Where:
  a 1-phosphatidyl-1D-myo-inositol 4,5-bisphosphate = 1-phosphatidyl-1D-myo-inositol 4,5-bisphosphate
Evidence (PubMed): 9593664
Followed by: step 6, step 3

Step 3. a 1-phosphatidyl-1D-myo-inositol 4,5-bisphosphate + H2O → a 1-phosphatidyl-1D-myo-inositol 5-phosphate + phosphate
Reaction: H2O + a 1-phosphatidyl-1D-myo-inositol 4,5-bisphosphate → a 1-phosphatidyl-1D-myo-inositol 5-phosphate + phosphate
Compartment: cytosol
Catalysed by: type II phosphatidylinositol 4,5-bisphosphate 4-phosphatase (PIP4P2) [late endosome membrane] | type I phosphatidylinositol 4,5-bisphosphate 4-phosphatase (PIP4P1) [late endosome membrane] (EC 3.1.3.78)
Where:
  a 1-phosphatidyl-1D-myo-inositol 5-phosphate = 1-phosphatidyl-1D-myo-inositol 5-phosphate
Evidence (PubMed): 16365287
Followed by: step 4

Step 4. a 1-phosphatidyl-1D-myo-inositol 5-phosphate + H2O → an L-1-phosphatidyl-inositol + phosphate
The Km was measured for 1-phosphatidyl-1d-myo-inositol-5-phospha containing two eight-carbon sidde chains.
Reaction: a 1-phosphatidyl-1D-myo-inositol 5-phosphate + H2O → phosphate + an L-1-phosphatidyl-inositol
Compartment: cytosol
Catalysed by: Protein-tyrosine phosphatase mitochondrial 1 (PTPMT1) [mitochondrion] (EC 3.1.3.-)
Where:
  an L-1-phosphatidyl-inositol = 1-phosphatidyl-1D-myo-inositol
Evidence (PubMed): 15247229

Step 5. a 1-phosphatidyl-1D-myo-inositol 3,4-bisphosphate + H2O → a 1-phosphatidyl-1D-myo-inositol 4-phosphate + phosphate
Dephosphorylation of this producr occurred at only 20% the rate observed with phosphatidylinositol-345-triphosphate (PMID 9593664).
Reaction: H2O + a 1-phosphatidyl-1D-myo-inositol 3,4-bisphosphate → a 1-phosphatidyl-1D-myo-inositol 4-phosphate + phosphate
Compartment: cytosol
Catalysed by: PTEN | Phosphatidylinositol-3,4,5-trisphosphate 3-phosphatase TPTE2 (EC 3.1.3.67)
Where:
  a 1-phosphatidyl-1D-myo-inositol 4-phosphate = 1-phosphatidyl-1D-myo-inositol 4-phosphate
Evidence (PubMed): 9593664
Followed by: step 6, step 7

Step 6. a 1-phosphatidyl-1D-myo-inositol 4,5-bisphosphate + H2O → a 1-phosphatidyl-1D-myo-inositol 4-phosphate + phosphate
Reaction: H2O + a 1-phosphatidyl-1D-myo-inositol 4,5-bisphosphate → a 1-phosphatidyl-1D-myo-inositol 4-phosphate + phosphate
Compartment: cytosol
Catalysed by: synaptojanin 1 (SYNJ1) | type IV inositol polyphosphate 5-phosphatase (PMPCA) | 5PTASE (INPP5B) | synaptojanin 2 (SYNJ2) | 72 kDa inositol polyphosphate 5-phosphatase (INPP5E) | SKIP (INPP5K) | inositol polyphosphate 5-phosphatase OCRL1 | phosphatidylinositol-4,5-bisphosphate 5-phosphatase, A (INPP5J) | phosphatidylinositide phosphatase SAC2 (INPP5F); activated by Mg2+ (EC 3.1.3.36)
Evidence (PubMed): 10764818, 1718960, 9388224, 10753883, 8552192, 7761412, 10593988, 11274189
Followed by: step 7

Step 7. a 1-phosphatidyl-1D-myo-inositol 4-phosphate + H2O → an L-1-phosphatidyl-inositol + phosphate
Reaction: a 1-phosphatidyl-1D-myo-inositol 4-phosphate + H2O → phosphate + an L-1-phosphatidyl-inositol
Compartment: cytosol
Catalysed by: phosphatidylinositide phosphatase SAC1 (SACM1L) [Golgi membrane] (EC 3.1.3.-)
Evidence (PubMed): 14527956

Step 8. a 1-phosphatidyl-1D-myo-inositol 3,4-bisphosphate + H2O → a 1-phosphatidyl-1D-myo-inositol 3-phosphate + phosphate
Reaction: H2O + a 1-phosphatidyl-1D-myo-inositol 3,4-bisphosphate → a 1-phosphatidyl-1D-myo-inositol 3-phosphate + phosphate
Compartment: cytosol
Catalysed by: type I inositol-polyphosphate 4-phosphatase (INPP4A) | type II inositol-polyphosphate 4-phosphatase (INPP4B) (EC 3.1.3.66)
Where:
  a 1-phosphatidyl-1D-myo-inositol 3-phosphate = 1-phosphatidyl-1D-myo-inositol 3-phosphate
Evidence (PubMed): 8132601, 9295334
Followed by: step 9

Step 9. a 1-phosphatidyl-1D-myo-inositol 3-phosphate + H2O → an L-1-phosphatidyl-inositol + phosphate
Dephosphorylation of this producr occurred at only 20% the rate observed with phosphatidylinositol-345-triphosphate (PMID 9593664).
Reaction: H2O + a 1-phosphatidyl-1D-myo-inositol 3-phosphate → phosphate + an L-1-phosphatidyl-inositol
Compartment: cytosol
Catalysed by: MTMR14 | PTEN | phosphatidylinositide phosphatase SAC1 (SACM1L) [Golgi membrane] | myotubularin-related protein 3 (MTMR3); activated by a 1-phosphatidyl-1D-myo-inositol 5-phosphate (EC 3.1.3.64)
Evidence (PubMed): 17008356, 9593664, 14527956, 11676921

Members (21): INPP4A, INPP4B, INPP5B, INPP5D, INPP5E, INPP5F, INPP5J, INPP5K, INPPL1, MTMR14, MTMR3, OCRL, PIP4P1, PIP4P2, PMPCA, PTEN, PTPMT1, SACM1L, SYNJ1, SYNJ2, TPTE2